Glycerol degradation via glycerol kinase pathway in Malacoplasma penetrans (strain HF-2) (Mycoplasma penetrans)

Class: Polyol metabolism

Sub-pathway: sn-glycerol 3-phosphate from glycerol
Step 1 of 1: Glycerol kinase, gene glpK (MYPE6360), UniProt Q8EVD0, EC 2.7.1.30
  glycerol + ATP = sn-glycerol 3-phosphate + ADP + H(+) [RHEA:21644]
  Regulation: Inhibited by fructose 1,6-bisphosphate (FBP).
  Evidence for the pathway: by sequence model
